MNXR176958: RXN-7442.c

Reaction: pyrazolidine (MNXM12819) = 2-pyrazoline (MNXM9897)
Not balanced or not checked.

The same reaction in each source database:
- ModelSEED rxn24294 (RXN-7442.c): pyrazolidine = 2 H+ + 2-pyrazoline
